Caption: Selected examples of the miRNA network regulating IL-8. 1. microRNAs regulating the AKT-dependent NF-kB: miR-155-5p expression is potentiated by NF-kB and is elevated in CF lung epithelial cells and circulating CF neutrophils biopsied from CF patients. High levels of miR-155 specifically reduce the levels of SHIP1, thereby promoting PI3K/Akt activation. Phospho-Akt levels are therefore elevated in CF lung epithelial cells and can be specifically lowered by either antagomir-155 or elevated expression of SHIP1. Elevated miR-155-5p contributes to the pro-inflammatory expression of IL-8 in CF lung epithelial cells by lowering SHIP1 expression and thereby activating the PI3K/Akt signaling pathway (). 2. transcriptional regulation of IL-8 gene expression: IL-8 promoter is under the control of transcription factors enhancing IL-8 mRNA production (examples are NF-κB, AP-1, C/EBPβ, CHOP, and CREB); furthermore, IL-8 gene expression is repressed by Oct-1 and by NF-κB repressing factor (NRF). All these transcription factors are regulated by microRNAs. 3. post-transcriptional miRNA-dependent regulation of IL-8: Fabbri et al. identified miR-93 as a miRNA that is decreased in cystic fibrosis IB3-1 and Cufi-1 cells infected with P. aeruginosa. The possible involvement of miR-93 in IL-8 gene regulation was validated using luciferase vectors and the results obtained indicate that IL-8 protein expression is post-transcriptionally regulated by interactions of the IL-8 mRNA with the inhibitory miR-93 (). The involvement of microRNAs in IL-8 is also supported by the study of Oglesby et al. () who identified miR-17 as a miRNA regulating IL-8. Interestingly, its expression was decreased in adult CF bronchial brushings and bronchial epithelial cells chronically stimulated with Pseudomonas-conditioned medium (). 5′-UTR, 3′-UTR: 5′ and 3′ untranslated region of the IL-8 mRNA; CDS, coding sequences.
Paper: Role of Cystic Fibrosis Bronchial Epithelium in Neutrophil Chemotaxis. Giulio Cabrini, et al. Front Immunol. 2020;11:1438. PMC7427443, F2
Pathway figure: Selected examples of the miRNA network regulating IL-8
